Vwf (MGI:MGI:98941)
Organism: Mus musculus
Type: Gene Ontology causal activity model

Annotated activities:
- Vwf acts causally upstream of or within platelet activation [mutant phenotype: PMID 10930441]
- Vwf acts causally upstream of or within liver development [mutant phenotype: PMID 7854452]
- Vwf acts causally upstream of or within activation of blood coagulation via clotting cascade [direct assay: PMID 30573509]
- Vwf acts causally upstream of or within inflammatory response [direct assay: PMID 30573509]
- Vwf acts causally upstream of or within hemostasis [author statement supported by traceable reference: PMID 11212329]
- Vwf acts causally upstream of or within blood coagulation [mutant phenotype: PMID 21037087]
- Vwf acts causally upstream of or within not platelet activation [mutant phenotype: PMID 17380206]
- Vwf acts causally upstream of or within placenta development [mutant phenotype: PMID 7854452]
- Vwf acts causally upstream of or within cell-substrate adhesion [mutant phenotype: PMID 11071623]
- Vwf has protease binding [sequence orthology: GO_REF:0000008]
- Vwf has protein binding; input Mfap2 [physical interaction: PMID 18281502]
Other statements:
- Vwf (located in Weibel-Palade body) [direct assay: PMID 30573509]
- Vwf (located in external side of plasma membrane (part of platelet)) [direct assay: PMID 8562500]
- Vwf (located in extracellular region) [direct assay: PMID 30573509]